Text mining of the figure suggests these Homo sapiens genes: POMC, TYRP1, SLC24A5, ATRN, ASIP

Caption: Induction of POMC/α-MSH activates the MC1R, inducing cAMP production in melanocyte. This elevated signaling leads to eumelanin production, resulting in the maturation of the pheomelanosome to the eumelanosome. Attractin (ATRN) is a low-affinity receptor for agouti signaling protein (ASIP), an antagonist of MC1R. Some proteins, such as TYR, TYRP1, P-protein, SLC24A5, and MATP, are involved in inducing melanization of pheomelanosome or eumelanosome, as described in the text.
Paper: Genetic variants in pigmentation genes, pigmentary phenotypes, and risk of skin cancer in Caucasians. Hongmei Nan, et al. Int J Cancer. ;125(4):909-917. PMC2700213, F1
Pathway figure: Genetic variants in pigmentation genes, pigmentary phenotypes, and risk of skin cancer in Caucasians
